Pyruvate dehydrogenase protein X component (gene PDHX, UniProt P22439, BMDBP00785)

Organism: Bos taurus
Type: enzyme
General function: Energy production and conversion
Specific function: Required for anchoring dihydrolipoamide dehydrogenase (E3) to the dihydrolipoamide transacetylase (E2) core of the pyruvate dehydrogenase complexes of eukaryotes. This specific binding is essential for a functional PDH complex.

Reactions:
Pyruvic acid + Coenzyme A + NAD => Acetyl-CoA + Carbon dioxide + NADH
S-Acetyldihydrolipoamide-E + Coenzyme A => Dihydrolipoamide + Acetyl-CoA

Associated metabolites:
Lipoic acid